Pathway figure: An illustration of the role played by allostery on diversified cellular pathways with signaling through a single G protein-coupled receptor (GPCR)
Paper: Multiple conformational selection and induced fit events take place in allosteric propagation. Ruth Nussinov, et al. Biophys Chem. 2014 Feb;186:22-30. PMC6361548, F3
Text mining of the figure suggests these Homo sapiens genes: GRK6, GRK2, NMUR1, SAG

Caption: An illustration of the role played by allostery on diversified cellular pathways with signaling through a single G protein-coupled receptor (GPCR). Initially, the two main branching pathways divide through an allosteric conformational selection of distinct GPCR active states by various types of agonist binding. In the agonist (G protein-dependent) pathway, the activated GPCR either activates the heterotrimeric G proteins which then promote the consequent signaling of the second messenger such as cyclic AMP, or recruits the GPCR kinases (GRKs) to phosphorylate Ser/Thr in the cytoplasmic loops and tail of the GPCR which in turn enable the recruitment of β-arrestins to mediate receptor desensitization and internalization. In the biased agonist (arrestin-dependent) pathway, distinct active GPCR conformations activate different sets of GRKs to create distinct phosphorylation patterns (barcodes) on GPCR. It is the barcode [, ] that imparts distinct conformations, which in turn recruit arrestins with diverse conformations (illustrated in different colors in the Figure) to mediate different signaling pathways such as the ERK1/2 activation. Recruitment can be either through orthosteric or allosteric interactions.
